MNXR186815: reaction in the MetaNetX namespace

Reaction: a 1-gamma-linolenoyl 2-acyl-sn-glycerol 3-phosphate (MNXM147913) + 2 Reduced-ferredoxins (MNXM681091) + O2 (MNXM735438) = a 1-stearidonoyl 2-acyl-sn-glycerol 3-phosphate (MNXM148704) + 2 Oxidized-ferredoxins (MNXM588581) + 2 H2O (WATER)
Not balanced or not checked.
Compounds:
- a 1-gamma-linolenoyl 2-acyl-sn-glycerol 3-phosphate (MNXM147913; metacycM:1-gamma-Linolenoyl-L-Phosphatidate), C22H34O8P*, charge -2, SMILES [*]C(=O)O[C@H](COC(=O)CCCC/C=C\C/C=C\C/C=C\CCCCC)COP(=O)([O-])[O-]
- Reduced-ferredoxins (MNXM681091; seedM:cpd28082), Fe2S2*8, charge 5, SMILES [*][*][Fe+2]1([*][*])S[Fe+3]([*][*])([*][*])S1
- O2 (MNXM735438; chebi:15379), O2, charge 0, SMILES O=O
- a 1-stearidonoyl 2-acyl-sn-glycerol 3-phosphate (MNXM148704; metacycM:1-stearidonoyl-L-Phosphatidate), C22H32O8P*, charge -2, SMILES [*]C(=O)O[C@H](COC(=O)CCCC/C=C\C/C=C\C/C=C\C/C=C\CC)COP(=O)([O-])[O-]
- Oxidized-ferredoxins (MNXM588581; seedM:cpd27757), Fe2S2*8, charge 6, SMILES [*][*][Fe+3]1([*][*])S[Fe+3]([*][*])([*][*])S1
- H2O (WATER; mnx:WATER), H2O, charge 0, SMILES [H]O[H]

The same reaction in each source database:
- ModelSEED rxn46334: O2 + 2 H+ + 2 Reduced-ferredoxins + 1-gamma-Linolenoyl-L-Phosphatidate = 2 H2O + 2 Oxidized-ferredoxins + 1-stearidonoyl-L-Phosphatidate
